Dihydroceramide (cpd08908) in ModelSEED biochemistry

formula C19H38NO3R, charge 0, mass 329.0; SMILES *C(=O)N[C@@H](CO)[C@H](O)CCCCCCCCCCCCCCC

Synonyms: C24:1-dihydrosphingosine; C26:1-dihydrosphingosine; N-(2-OH)-C24:1-sphinganine; N-(2-OH)-tetracosenoylsphinganine; N-(2-hydroxytetracosenoyl)-sphinganine; N-(2-hydroxytetracosenoyl)dihydrosphingosine; N-Acylsphinganine; N-C26:1-sphinganine

KEGG C12126; ChEBI 74160, 74162, 74216

Formed in:
- Sphinganine + Acyl-CoA <=> CoA + H+ + Dihydroceramide (rxn07108, EC 2.3.1.24)
- Sphinganine + C26-CoA <=> CoA + H+ + Dihydroceramide (rxn50538)
- Sphinganine + 2-hydroxytetracosenoyl-CoA <=> CoA + H+ + Dihydroceramide (rxn50544)
Consumed in:
- H2O + H+ + Dihydroceramide <=> Carboxylic acid + Sphinganine (rxn04375, EC 3.5.1.23)
- NADPH + O2 + H+ + Dihydroceramide <=> H2O + NADP + Ceramide II (rxn04382)
- O2 + Dihydroceramide + AH2 <=> 2 H2O + Ceramide + A (rxn07109, EC 1.14.-.-)
- H2O + H+ + Dihydroceramide <=> Sphinganine + Fatty acid (rxn39729)